Signalling family: SIRP signalling
Organism: Mus musculus
Source: CellChatDB v2

Ligand -> receptor pairs (+ joins subunits):
1. Sirpb1a -> Cd47 (cell-cell contact; PMID 15294972)
2. Sirpb1b -> Cd47 (cell-cell contact; PMID 15294972)
3. Sirpb1c -> Cd47 (cell-cell contact; PMID 15294972)

Ligand-side genes: Sirpb1a; Sirpb1b; Sirpb1c
Receptor genes: Cd47 (Leukocyte surface antigen CD47)